Pathway figure: Down-regulation of miR-let-7e attenuates LPS-induced acute lung injury in mice via inhibiting pulmonary inflammation by targeting SCOS1/NFKB pathway
Paper: Down-regulation of miR-let-7e attenuates LPS-induced acute lung injury in mice via inhibiting pulmonary inflammation by targeting SCOS1/NF-κB pathway. Wuquan Li, et al. Biosci Rep. 2021 Jan 29;41(1):BSR20201089. PMC7785041, F6
Possible Homo sapiens genes, matched automatically to the figure's text: SOCS1, NFKB1, NFKB2, REL, RELA, RELB, IL6, IL18, TNF

Caption: Let-7e was highly expressed after LPS-stimulated in mice, then it used the inhibitory machinery to reduce the expression of its target gene SOCS1, thereby promoting the NF-κB pathway activation and inducing cytokine production (for example IL-6), resulting in lung injury.
